Mechanisms contributing to adverse outcomes of COVID-19 in obesity
Mechanisms contributing to adverse outcomes of COVID-19 in obesity. Manu Sudhakar, et al. Mol Cell Biochem. 2022;477(4):1155-1193. PMC8793096, F2

Challenged adipose tissue and exacerbation of COVID-19. A. Leptin, through its receptor-associated JAK/ STAT-dependent and independent pathways in central and peripheral tissues, regulates energy homeostasis, glucose and lipid metabolism, and immune function. It stimulates polarization of CD4 T-cells to a pro-inflammatory Th1 rather than anti-inflammatory Th2 type, activation of monocytes and macrophages, NK cell activation, the production of pro-inflammatory cytokines, and neutrophil chemotaxis. Adiponectin acts through its two receptors, mediated via AMPK or PPARα, to promote fatty acid oxidation and inhibit lipogenesis, suppress mTOR and IKK-NF-kB-PTEN signaling, and improve insulin signaling. Adipose tissue produces pro-inflammatory cytokines of which levels depend on the relative levels of pro-inflammatory leptin and anti-inflammatory adiponectin. Adipose tissue also contributes to the RAAS pathway. B. Obesity is characterized by metabolic dysfunction, increase in inflammation, ER stress, immune impairment, RAAS dysregulation, and an increased thrombogenic state. Altered adipokine and cytokine production can result in systemic effects adversely affecting organ function. Increased leptin action causes increased immune cell-mediated inflammation with increased vascular permeability, neutrophil activation with neutrophilic extracellular traps, increased pro-inflammatory, and decreased anti-inflammatory cytokines and increased polarization of macrophages to a pro-inflammatory M1 type from an anti-inflammatory M2 type. It also results in depressed innate and adaptive immune response with reduced interferon response and decreased dendritic cell activity. Dysregulated adipokine production and Insulin resistance affect immune cell metabolism and diminishes immune response. Increase in pro-inflammatory cytokines, decrease in adiponectin, and increased ER stress lead to endothelial dysfunction. Decreased adiponectin also leads to platelet activation. Increased tissue factor and PAI-1 from adipose tissue lead to activation of coagulation cascade and decreased fibrinolysis, respectively. Anti-fibrinolytic effect, hypercoagulable state, and activated platelet with endothelial dysfunction lead to a highly thrombotic state. This challenged system is further compromised by SARS-CoV2 entry that exacerbates inflammation and ER stress. It dysregulates RAAS, leading to loss of protective effect of ACE2 and accumulation of Ang-II, causing further ER stress and inflammation leading to more endothelial dysfunction. Impaired immune response, increased inflammation, and activated thrombotic state can increase severity of COVID-19 in obesity. Red effect of SARS-CoV2 . Gold effect of Obesity

Automatic matches of the figure's words to Mus musculus gene names (unchecked): Acc, Mos, tor, Il6
